Pathway: thiamine diphosphate biosynthesis
Organism: Staphylococcus carnosus (strain TM300)

Class: Cofactor biosynthesis

Member: Aminopyrimidine aminohydrolase, gene tenA (Sca_1596), UniProt O54496, EC 3.5.99.2
  4-amino-5-aminomethyl-2-methylpyrimidine + H2O = 4-amino-5-hydroxymethyl-2-methylpyrimidine + NH4(+) [RHEA:31799]
  thiamine + H2O = 5-(2-hydroxyethyl)-4-methylthiazole + 4-amino-5-hydroxymethyl-2-methylpyrimidine + H(+) [RHEA:17509]
  Evidence for the pathway: by similarity
Member: Thiazole synthase, gene thiG (Sca_2079), UniProt B9DKG1, EC 2.8.1.10
  [ThiS sulfur-carrier protein]-C-terminal-Gly-aminoethanethioate + 2-iminoacetate + 1-deoxy-D-xylulose 5-phosphate = [ThiS sulfur-carrier protein]-C-terminal Gly-Gly + 2-[(2R,5Z)-2-carboxy-4-methylthiazol-5(2H)-ylidene]ethyl phosphate + 2 H2O + H(+) [RHEA:26297]
  Location: Cytoplasm
  Evidence for the pathway: by sequence model

Sub-pathway: 4-methyl-5-(2-phosphoethyl)-thiazole from 5-(2-hydroxyethyl)-4-methylthiazole
Step 1 of 1: Hydroxyethylthiazole kinase, gene thiM (Sca_1594), UniProt Q9RGS6, EC 2.7.1.50
  5-(2-hydroxyethyl)-4-methylthiazole + ATP = 4-methyl-5-(2-phosphooxyethyl)-thiazole + ADP + H(+) [RHEA:24212]
  Cofactors: Mg(2+)
  Function: Catalyzes the phosphorylation of the hydroxyl group of 4-methyl-5-beta-hydroxyethylthiazole (THZ).
  Evidence for the pathway: by sequence model

Sub-pathway: thiamine phosphate from 4-amino-2-methyl-5-diphosphomethylpyrimidine and 4-methyl-5-(2-phosphoethyl)-thiazole
Step 1 of 1: Thiamine-phosphate synthase, gene thiE (Sca_1593), UniProt Q9RGS5, EC 2.5.1.3
  2-[(2R,5Z)-2-carboxy-4-methylthiazol-5(2H)-ylidene]ethyl phosphate + 4-amino-2-methyl-5-(diphosphooxymethyl)pyrimidine + 2 H(+) = thiamine phosphate + CO2 + diphosphate [RHEA:47844]
  2-(2-carboxy-4-methylthiazol-5-yl)ethyl phosphate + 4-amino-2-methyl-5-(diphosphooxymethyl)pyrimidine + 2 H(+) = thiamine phosphate + CO2 + diphosphate [RHEA:47848]
  4-methyl-5-(2-phosphooxyethyl)-thiazole + 4-amino-2-methyl-5-(diphosphooxymethyl)pyrimidine + H(+) = thiamine phosphate + diphosphate [RHEA:22328]
  Cofactors: Mg(2+)
  Function: Condenses 4-methyl-5-(beta-hydroxyethyl)thiazole monophosphate (THZ-P) and 2-methyl-4-amino-5-hydroxymethyl pyrimidine pyrophosphate (HMP-PP) to form thiamine monophosphate (TMP).
  Evidence for the pathway: by sequence model
